EC 1.12.98.4: sulfhydrogenase (BRENDA) (part 2 of 2)
Reaction: H2 + (sulfide)n = hydrogen sulfide + (sulfide)n-1

Application:
- energy production development of economically feasible production system for hydrogen as an alternative energy source of the future. The not-mediated Pyrococcus furiosus sulfhydrogenase/TiO2 system represents a first optimization step towards the development of an economically feasible in vitro hydrogen production process which should be driven by solar light and should utilize waste compounds as source of electrons Pyrococcus furiosus; Pyrococcus furiosus [Selvaggi 1999]

Names used:
- H-II; Pyrococcus furiosus [Ma 2000]
- hydrogenase II; Pyrococcus furiosus [Ma 2000]
- NiFe sulfhydrogenase; Pyrococcus furiosus [Silva 1999]
- polysulfide dehydrogenase (PDH); Thermotoga neapolitana [Childers 1994]
- polysulfide reductase (Psr A, Psr B, Psr C); Wolinella succinogenes [Fauque 1994, Jankielewicz 1994]
- SH2ase; Pyrococcus furiosus [Ma 1994]
- sulfhydrogenase (bifunctional enzyme using both elementar sulfur and polysulfide as substrates for H2S production); Pyrococcus furiosus [Ma 1993]
- sulfhydrogenase (homology of hydrogenase and sulfur reductase); Pyrococcus furiosus, Thermotoga neapolitana [Arendsen 1995, Childers 1994]
- sulfur reductase; Pyrococcus furiosus [Yang 2010]
- sulhydrogenase (bifunctional emzyme); Pyrococcus furiosus [Ma 1994]

Organic Solvent Stability:
- Triton X-100 90% of the enzyme was solubilized; Wolinella succinogenes [Schröder 1988]

Organism:
- enzyme formed during growth at the expense of sulfur reduction by formate; Wolinella succinogenes [Schröder 1988]

Specific activity (µmol/min/mg):
- 186 sulfide oxidation; Wolinella succinogenes [Schröder 1988]

kcat (1/s):
- liposomal preparation of enzyme : 2000 min-1; Wolinella succinogenes [Schröder 1988]
- liposomal preparation of membrane fraction: 2600 min-1, sulfide oxidation, liposomal preparation of enzyme: 1300 min-1, sulfide oxidation; Wolinella succinogenes [Schröder 1988]

pH Optimum:
- 8 assay at; Pyrococcus furiosus [Selvaggi 1999]
- 8.1 sulfide oxidation; Wolinella succinogenes [Schröder 1988]

References:
[Schröder 1988] Schröder, I.; Kröger, A.; Macy, J.M. Isolation of the sulphur reductase and reconstittutions of the sulphur respiration of Wolinella succinogenes (1988), Arch. Microbiol., 149, 572-579.
[Fauque 1994] Fauque, G.D.; Klimmek, O.; Kroger, A. Sulfur reductases from spirilloid mesophilic sulfur-reducing eubacteria (1994), Methods Enzymol., 243, 367-383.
[Jankielewicz 1994] Jankielewicz, A.; Schmitz, R.A.; Klimmek, O.; Kroeger, A. Polysulfide reductase and formate dehydrogenase from Wolinella succinogenes contain molybdopterin guanine dinucleotide (1994), Arch. Microbiol., 162, 238-242.
[Arendsen 1995] Arendsen, A.F.; Veenhuizen, P.T.M.; Hagen, W.R. Redox properties of the sulfhydrogenase from Pyrococcus furiosus (1995), FEBS Lett., 368, 117-121.
[Childers 1994] Childers, S.E.; Noll, K.M. Characterization and regulation of sulfur reductase activity in Thermotoga neapolitana (1994), Appl. Environ. Microbiol., 60, 2622-2626.
[Ma 2000] Ma, K.; Weiss, R.; Adams, M.W.W. Characterization of hydrogenase II from the hyperthermophilic archaeon Pyrococcus furiosus and assessment of its role in sulfur reduction (2000), J. Bacteriol., 182, 1864-1871.
[Ma 1993] Ma, K.; Schicho, R.N.; Kelly, R.M.; Adams, M.W.W. Hydrogenase of the hyperthermophile Pyrococcus furiosus is an elemental sulfur reductase or sulfhydrogenase: Evidence for a sulfur-reducing hydrogenase ancestor (1993), Proc. Natl. Acad. Sci. USA, 90, 5341-5344.
[Yang 2010] Yang, H.; Lipscomb, G.L.; Keese, A.M.; Schut, G.J.; Thomm, M.; Adams, M.W.; Wang, B.C.; Scott, R.A. SurR regulates hydrogen production in Pyrococcus furiosus by a sulfur-dependent redox switch (2010), Mol. Microbiol., 77, 1111-1122.
[Ma 1994] Ma, K.; Hao, Z.; Adams, M. Hydrogen production from pyruvate by enzymes purified from the hyperthermophilic archaeon, Pyrococcus furiosus: A key role for NADPH (1994), FEMS Microbiol. Lett., 122, 245-250.
[Silva 1999] Silva, P.; De Castro, B.; Hagen, W. On the prosthetic groups of the NiFe sulfhydrogenase from Pyrococcus furiosus Topology, structure, and temperature-dependent redox chemistry (1999), J. Biol. Inorg. Chem., 4, 284-291 .
[Selvaggi 1999] Selvaggi, A.; Tosi, C.; Barberini, U.; Franchi, E.; Rodriguez, F.; Pedroni, P. In vitro hydrogen photoproduction using Pyrococcus furiosus sulfhydrogenase and TiO2 (1999), J. Photochem. Photobiol. A, 125, 107-112 .